Pathway figure: Generalised mechanism of chimeric antigen receptor (CAR) signalling provided by CD3‐ζ ITAMs and a costimulator domain
Paper: Selecting costimulatory domains for chimeric antigen receptors: functional and clinical considerations. Robert Weinkove, et al. Clin Transl Immunology. 2019;8(5):e1049. PMC6511336, F2
Possible Homo sapiens genes, matched automatically to the figure's text: CASR, CXADR, PRKAR1A, SPG7, NR1I3, TRIM13, CXADRP1, TRAF1, TRAF2, TRAF3, TRAF4, TRAF5, TRAF6, TRAF7, PIK3CA, PIK3CB, PIK3CD, PIK3CG, PIK3R3, PIK3R4, PIK3R5, PIK3R6, PIK3R1, PIK3R2, ZAP70, BCL2L1, IL2, NFATC1, NFATC2, NFATC3, NFATC4, NFAT5, NFKB1, RELA, RELB, REL, NFKB2, CD247, CD3D, CD3E, CD3G, FOS, FOSB, JUN, JUNB, JUND

Caption: Generalised mechanism of chimeric antigen receptor (CAR) signalling provided by CD3‐ζ ITAMs and a costimulator domain. Ligation of the CAR scFv to tumor antigen provokes aggregation of the CAR polypeptide. CD3‐mediated activation proceeds via classical Zap70‐mediated pathway resulting in Ca++ influx and release from intracellular stores and translocation of de‐phosphorylated NFAT to the nucleus. Costimulatory domains preferentially recruit PI3 kinase and TRAF to enhance cytokine and cell survival gene transcription, particularly through AP‐1 and NF‐κB translocation to the nucleus. Costimulator domain signalling activates cytoskeletal mobilisation, enabling colocalisation of CAR to membrane rafts.
